eGenes from all four phenotypes (GS, MG, MS, and ALS) co-occurred within the axon guidance and mTOR signaling pathways
Shared Regulatory Pathways Reveal Novel Genetic Correlations Between Grip Strength and Neuromuscular Disorders. Sreemol Gokuladhas, et al. Front Genet. 2020;11:393. PMC7194178, F4

eGenes from all four phenotypes (GS, MG, MS, and ALS) co-occurred within the axon guidance and mTOR signaling pathways. (A) The axon guidance pathway is involved in neural development and defects are associated with neuronal disorders. (B) The mTOR signaling pathway controls cellular processes including: cell growth, protein synthesis, cytoskeletal organization, and autophagy (). GS-, MG-, MS-, and ALS-associated eQTLs spatially regulate multiple eGenes that encode proteins involved in these pathways. Notably, proteins encoded by ALS eGenes are upstream regulators in both pathways.

Automatic matches of the figure's words to Mus musculus gene names (unchecked): gs, Gs, Mtor
